ACOX2 (Homo sapiens): relations recorded in Recon X
The pairs below are inferred automatically from reactions and complexes. Any citations are for those, not for the pair itself.

ACOX2 catalyses a step that follows the step catalysed by ACAA1 [PMID 6766863, 7775433, 8387517, 10407780, 11330072, 12054595]; ACOT4 [PMID 11673457, 12054595]; ACOT8 [PMID 11673457, 12054595]; ACOX1 [PMID 7775433, 10407780]; ACSL1 [PMID 7649996, 9271077, 9784915, 9862787, 11060359, 11356164 and 2 more]; ACSL3 [PMID 7649996, 9271077, 9784915, 9862787, 11060359, 11356164 and 2 more]; ACSL4 [PMID 7649996, 9271077, 9784915, 9862787, 11060359, 11356164 and 2 more]; ACSL5 [PMID 7649996, 9271077, 9784915, 9862787, 11060359, 11356164 and 2 more]; AMACR [PMID 7649182, 8387517, 8943006, 9271077, 10655068, 10709654 and 6 more]; BAAT [PMID 11673457, 12054595]; EHHADH [PMID 7775433, 10407780]; HSD17B4 [PMID 7775433, 10407780, 11181649]; SLC27A2 [PMID 7649996, 8387517, 9271077, 9784915, 9862787, 10198260 and 4 more].
ACOX2 catalyses a step that precedes the step catalysed by ACOX1 [PMID 1047780, 8973539, 10407780, 11135616, 11181649, 11356167]; ACOX3 [PMID 1047780, 8973539, 10407780, 11135616, 11181649, 11356167]; CAT [PMID 1999334, 7649996, 7775433, 8387517, 8769411, 8943006 and 16 more]; DECR2 [PMID 7775433, 10407780, 12054595]; ECH1 [PMID 7775433, 10407780]; ECI2 [PMID 7775433, 10407780, 11356164]; HSD17B4 [PMID 8387517, 8902629, 8943006, 9089413, 9271077, 10709654 and 3 more]; TUBA8 [PMID 7649996, 7775433, 7923814, 9271077, 9568246, 9862787 and 8 more].
ACOX2 controls consumption of (25S)-3alpha,7alpha,12alpha-trihydroxy-5beta-cholestanoyl-CoA [PMID 8387517, 8943006]; (2S,6R,10R)-Trimethyl-hendecanoyl-CoA [PMID 9271077, 11356164]; 3alpha,7alpha-dihydroxy-5beta-cholest-24-enoyl-CoA [PMID 11181649]; 4,8,12-trimethyltridecanoyl-CoA(4-) [PMID 9271077, 11356164]; arachidonoyl-CoA(4-) [PMID 7775433, 10407780]; gamma-linolenoyl-CoA(4-) [PMID 7775433, 10407780].
ACOX2 controls production of (2-trans,6-cis)-dodeca-2,6-dienoyl-CoA [PMID 7775433, 11356164]; (E)-2,3-didehydropristanoyl-CoA [PMID 8387517, 8943006, 9271077, 11356164, 15599942]; 3alpha,7alpha,12alpha-trihydroxy-5beta-cholest-24-en-26-oyl-CoA [PMID 8387517, 8943006, 10709654]; 3alpha,7alpha,24-trihydroxy-5beta-cholestan-26-oyl-CoA [PMID 11181649]; FAD [PMID 11181649]; hydrogen peroxide [PMID 7649996, 7775433, 8387517, 8943006, 9271077, 9862787 and 7 more].